Mfsd8 mouse PMID:27654426
GO-CAM causal activity model. Organism: Mus musculus.

Activities:
1. activity of Mfsd8 [mutant phenotype: PMID 27654426]
   occurs in: photoreceptor cell [PMID 27654426]
   is causally upstream of or within negative regulation of neuron apoptotic process [mutant phenotype: PMID 27654426]
2. activity of Mfsd8 [mutant phenotype: PMID 27654426]
   is causally upstream of or within retina development in camera-type eye [mutant phenotype: PMID 27654426]
3. activity of Mfsd8 [mutant phenotype: PMID 27654426]
   is causally upstream of or within lysosomal protein catabolic process [mutant phenotype: PMID 27654426]
4. activity of Mfsd8 [mutant phenotype: PMID 27654426]
   is causally upstream of or within glycoprotein metabolic process [mutant phenotype: PMID 27654426]
5. activity of Mfsd8 [mutant phenotype: PMID 27654426]
   is causally upstream of or within glycolipid metabolic process [mutant phenotype: PMID 27654426]
6. activity of Mfsd8 [mutant phenotype: PMID 27654426]
   is causally upstream of or within inclusion body assembly [mutant phenotype: PMID 27654426]
7. activity of Mfsd8 [mutant phenotype: PMID 27654426]
   is causally upstream of or within gene expression [mutant phenotype: PMID 27654426]
8. activity of Mfsd8 [mutant phenotype: PMID 27654426]
   is causally upstream of or within microglia differentiation [mutant phenotype: PMID 27654426]
9. activity of Mfsd8 [mutant phenotype: PMID 27654426]
   is causally upstream of or within astrocyte differentiation [mutant phenotype: PMID 27654426]

Gene products: Mfsd8